MNXR197470: reaction in the MetaNetX namespace

Reaction: (2E)-geranyl diphosphate + deoxyhumulone + dimethylallyl diphosphate = 2 diphosphate + adhyperforin + H(+)
Mass and charge balanced.

The same reaction in each source database:
- ModelSEED rxn43908: DMAPP + Geranyldiphosphate + deoxyhumulone = 2 PPi + 3 H+ + adhyperforin
